Pathway figure: Metabolomic Profiling Distinction of Human Nonalcoholic Fatty Liver Disease Progression from a Common Rat Model
Paper: Metabolomic Profiling Distinction of Human Nonalcoholic Fatty Liver Disease Progression from a Common Rat Model. JianHua Han, et al. Obesity (Silver Spring). 2017 Jun;25(6):1069-1076. PMC5513172, Figure 3

Caption: Amino acid analysis was performed to show the change of amino acid metabolites between different species and diagnosis/model. The boxed amino acids were analyzed and matched by LC-MS and metabolomics software. Green means the log transformed area under the curve (AUC) significantly increased in rat MCD and human NASH. Red stands for significantly decreased in rat MCD and human NASH. Black shows no change regardless of species. Blue shows that the change trend comparing control to NASH was different between human and rat. The asterisk sign (*) represents the trend in rat and the pound sign (#) represents the trend in human.
